One subsystem of OptFlux repository model AraGEM, a genome-scale metabolic model of Arabidopsis thaliana: 3 reactions and 5 genes.

- 7-Methyl-3-oxo-6-octenoyl-CoA + CoA_c → 5-Methylhex-4-enoyl-CoA + Acetyl-CoA in the cytosol. acetyl-CoA C-acyltransferase, putative / 3-ketoacyl-CoA thiolase, putative (EC 2.3.1.16), encoded by PKT4 [AT1G04710] or PKT3 [AT2G33150] or KAT5 [AT5G48880].
- (2E)-5-Methylhexa-2,4-dienoyl-CoA + H2O_c → 3-Hydroxy-5-methylhex-4-enoyl-CoA in the cytosol. enoyl-CoA hydratase/isomerase family protein (EC 4.2.1.17), encoded by ECHIA [AT4G16210] or AT4G16800.
- 5-Methyl-3-oxo-4-hexenoyl-CoA + CoA_c → 3-Methylcrotonyl-CoA + Acetyl-CoA in the cytosol. acetyl-CoA C-acyltransferase, putative / 3-ketoacyl-CoA thiolase, putative (EC 2.3.1.16), encoded by PKT4 [AT1G04710] or PKT3 [AT2G33150] or KAT5 [AT5G48880].

Genes: PKT4, PKT3, KAT5, ECHIA, AT4G16800

Subsystem: Geraniol degradation